Pathway figure: Schematic figure of the disrupted fungal D-galUA pathway and the heterologous pathway introduced in A
Paper: Metabolic engineering of the fungal D-galacturonate pathway for L-ascorbic acid production. Joosu Kuivanen, et al. Microb Cell Fact. 2015;14:2. PMC4299797, F1

Caption: Schematic figure of the disrupted fungal D-galUA pathway and the heterologous pathway introduced in A. niger for L-AA biosynthesis: native GaaA (D-galUA reductase), native GaaB (L-galA dehydratase), EgALase (L-galL aldonolactonase from Euglena gracilis ), Smp30 (aldonolactonase from rat functioning in the animal L-AA pathway) and MgGALDH (L-galL dehydrogenase from Malpighia glabra).
